Periodic genes peaking at 70 to 79% of the cell cycle
Schizosaccharomyces pombe, Cyclebase 3.0 (Santos et al. 2015, PMID:25378319)

Peak time is given as a percentage of the cycle, counted from cell division.

Parent terms: is a Cell-cycle periodic genes (top 500 by Cyclebase rank)

Genes (9):
- SPOM_SPCC584.13 (gamma-aminobutyric acid/polyamine transporter): (rank 332, peak 79%)
- SPOM_SPBC25B2.08 (uncharacterized protein): (rank 261, peak 75%)
- pus3 (tRNA pseudouridine synthase): (rank 320, peak 77%)
- fan1 (fanconi-associated nuclease 1): (rank 207, peak 70%)
- ski3 (Ski complex TPR repeat subunit Ski3): (rank 317, peak 73%)
- cdc25 (protein tyrosine phosphatase Cdc25): (rank 157, peak 75%)
- rot1 (chaperone Rot1): (rank 250, peak 72%)
- sgo1 (shugoshin Sgo1): (rank 493, peak 74%)
- mcp1 (protein mcp1): (rank 356, peak 78%)
